GNAZ: innate immunity interactions
Curated in InnateDB. Organism: Homo sapiens.

GNAZ interacts with ELAVL1 (physical association; GNAZ rna). anti bait coimmunoprecipitation, epithelial cell, cervical cancer cell line, PMID 19322201